Pathway figure: Tdh- and tRNA synthetases-derived origins of AI-3 analogs
Paper: Characterization of Autoinducer-3 Structure and Biosynthesis in E. coli. Chung Sub Kim, et al. ACS Cent Sci. 2020 Feb 26;6(2):197-206. PMC7047286, Figure 4
Candidate Homo sapiens genes, from OCR of the figure and alias matching: TDH, MT-TA, MB, HLA-DRB1

Caption: Tdh- and tRNA synthetases-derived origins of AI-3 analogs. (A) Results for in vitro synthesis of linear-1 by isolated MetRS. MetRS, AMB, l-Met, and ATP are required for the in vitro synthesis of linear-1. (B) Time-course analysis results of linear-1 production from in vitro assays. (C) Proposed biosynthesis of pyrazinones 1–7 and pyrazine 11. (D) Biosynthetic pathway of pyrazinone 6 and pyrazine 11. Taut., tautomerization. n = 3 biological replicates. Data are mean ± SD. nd, not detected.
